Caption: Structural genes with an available expression profile are underlined in light blue. The heatmap represents the expression of corresponding structural genes in SR and SG, and blue to red in the heatmap indicates the expression levels of structural genes (FPKM value) ranging from low to high. PAL, phenylalanine ammonia lyase; C4H, cinnamate 4-hydroxylase; 4CL, 4-coumarate:CoA ligase; CHS, chalcone synthase; CHI, chalcone isomerase; F3H, flavanone 3-hydroxylase; F3′H, flavonoid 3′-hydroxylase; F3′5′H, flavonoid 3′,5′-hydroxylase; DFR, dihydroflavonol 4-reductase; LDOX, leucoanthocyanidin dioxygenase; ANS, anthocyanidin synthetase; UFGT, UDP-glucose:flavonoid 3-O-glucosyltransferase; LAR, leucoanthocyanidin reductase; ANR, anthocyanidin reductase. Gray dotted line, three types of leucoanthocyanidin as the substrate of LAR; green dotted line, three types of anthocyanidin as the substrate of ANR; red dotted line, three types of anthocyanin as the product of UFGT.
Paper: Integrated metabolomic and transcriptomic analysis of the anthocyanin and proanthocyanidin regulatory networks in red walnut natural hybrid progeny leaves. Lei Wang, et al. PeerJ. 2022;10:e14262. PMC9588303, F3
Pathway figure: Anthocyanin and PA biosynthesis pathway genes during walnut leaf development
